Organism: Homo sapiens

Regulation collected from pathway and interaction resources:
- MAPK1 (Mitogen-activated protein kinase 1) acts on [this gene product] [ELM, PhosphoSite, REACH, RLIMS-P, Sparser; PMID 25885538, 23918819, 28887309, 33554122, 27055868, 27208692]
- CSNK1A1 (Casein kinase I isoform alpha) inhibits [this gene product] [PhosphoSite, SIGNOR, iPTMnet; PMID 26344095, 26344096]
- GSK3B (Glycogen synthase kinase-3 beta) inhibits [this gene product] [PhosphoSite, SIGNOR; PMID 32871104]
- RAD21 (Double-strand-break repair protein rad21 homolog) inhibits [this gene product] [SIGNOR; PMID 26607380]
- TRIM25 (E3 ubiquitin/ISG15 ligase TRIM25) inhibits [this gene product] [SIGNOR; PMID 27626314]
- WEE1 (Wee1-like protein kinase) inhibits [this gene product] [PhosphoSite, SIGNOR; PMID 32871104]
- LMO2 (Rhombotin-2) induces transcription of [this gene product] [NTNU.Curated, SIGNOR, TRRUST; PMID 20676125, 21536859]
- MNT (Max-binding protein MNT) represses transcription of [this gene product] [ExTRI, NTNU.Curated; PMID 1730736, 21299653]
- [this gene product] ([this gene product]) induces transcription of [this gene product] [ExTRI, NTNU.Curated, ReMap, SIGNOR, TRRUST, DoRothEA confidence A; PMID 21536859]
- ETS1 (Protein C-ets-1) induces transcription of [this gene product] [ARACNe-GTEx, ReMap, TRRUST, DoRothEA confidence A; PMID 7731694]
- ETS2 (Protein C-ets-2) induces transcription of [this gene product] [ARACNe-GTEx, HOCOMOCO, RegNetwork, TRED, TRRUST, DoRothEA confidence A; PMID 7731694]
- FLI1 (Friend leukemia integration 1 transcription factor) induces transcription of [this gene product] [ARACNe-GTEx, ExTRI, NTNU.Curated, RegNetwork, SIGNOR, TRED, TRRUST, DoRothEA confidence A; PMID 21536859]
- FOXP3 (Forkhead box protein P3) regulates transcription of [this gene product] [HTRIdb; PMID 20554955]
- GATA3 (Trans-acting T-cell-specific transcription factor GATA-3) induces transcription of [this gene product] [ExTRI, JASPAR, NTNU.Curated, PAZAR, SIGNOR, TRRUST, DoRothEA confidence A; PMID 21536859]
- KDM6A (Lysine-specific demethylase 6A) represses transcription of [this gene product] [SIGNOR; PMID 29736013]
- LYL1 (Protein lyl-1) induces transcription of [this gene product] [ExTRI, NTNU.Curated, ReMap, SIGNOR, TRRUST, DoRothEA confidence A; PMID 21536859]
- TAL1 (T-cell acute lymphocytic leukemia protein 1) induces transcription of [this gene product] [ARACNe-GTEx, NTNU.Curated, PAZAR, ReMap, SIGNOR, TRRUST, DoRothEA confidence A; PMID 21536859]
- Transcription factors without a cited paper, each regulates transcription of [this gene product]: ESR1, SPI1 [PAZAR, RegNetwork, TRED, DoRothEA confidence A]
- hsa-miR-145 targets the mRNA of [this gene product] [miRTarBase; PMID 23480797, 27572146]
- hsa-miR-200b-3p targets the mRNA of [this gene product] [miRTarBase; PMID 32591615]
- hsa-miR-223-5p targets the mRNA of [this gene product] [miRTarBase; PMID 32489464]
- hsa-miR-30a-5p targets the mRNA of [this gene product] [miRTarBase; PMID 23728339]
- hsa-miR-30b-5p targets the mRNA of [this gene product] [miRTarBase; PMID 23728339]
- hsa-miR-362-3p targets the mRNA of [this gene product] [miRTarBase; PMID 31659098]
- Small molecules without a cited paper, each acts on [this gene product]: 42890 [CancerDrugsDB]
- Binding partners, no direction known: AR [BioGRID, HINT, IntAct; PMID 20478527, 22531786, 22722839]; [this gene product] [HINT, HPRD, InnateDB; PMID 21575865, 30279318, 9681824]; ETS2 [HINT, HPRD, InnateDB, Lit-BM-17; PMID 9334186, 9681824]; ETV1 [HPRD, InnateDB; PMID 9681824]; FLI1 [HPRD, InnateDB; PMID 9681824]; SETDB1 [HPRD, SPIKE; PMID 11791185, 17145710]; SPI1 [HPRD, InnateDB; PMID 9681824]

Intercellular roles and location: intracellular
SIGNOR pathways: Prostate Cancer

Target: ERG
Identifier: P11308
Protein name: Transcriptional regulator ERG